Glycerolipid metabolism: steps and enzymes across species

Class: Glycerolipid metabolism. Curated in 3 organisms.

Members:
- D,L-glycerol 3-phosphate phosphatase (EC 3.1.3.21), 1 protein: glycerol 1-phosphate + H2O = glycerol + phosphate; sn-glycerol 1-phosphate + H2O = glycerol + phosphate; sn-glycerol 3-phosphate + H2O = glycerol + phosphate; glycerol 2-phosphate + H2O = glycerol + phosphate
- 1-acylglycerol-3-phosphate O-acyltransferase PNPLA3 (EC 2.3.1.51, 3.1.1.4, 3.1.1.3), 1 protein: a 1-acyl-sn-glycero-3-phosphate + an acyl-CoA = a 1,2-diacyl-sn-glycero-3-phosphate + CoA; a triacylglycerol + H2O = a diacylglycerol + a fatty acid + H(+); a 1-acylglycerol + a 1,3-diacylglycerol = a triacylglycerol + glycerol; a 1-acylglycerol + a 1,2-diacylglycerol = a triacylglycerol + glycerol; 2 a 1-acylglycerol = a 1,2-diacylglycerol + glycerol; 1-(9Z-octadecenoyl)-sn-glycero-3-phosphate + (9Z)-octadecenoyl-CoA = 1,2-di-(9Z-octadecenoyl)-sn-glycero-3-phosphate + CoA; 1-(9Z-octadecenoyl)-sn-glycero-3-phosphate + hexadecanoyl-CoA = 1-(9Z)-octadecenoyl-2-hexadecanoyl-sn-glycero-3-phosphate + CoA; 1-(9Z-octadecenoyl)-sn-glycero-3-phosphate + (9Z,12Z)-octadecadienoyl-CoA = 1-(9Z)-octadecenoyl-2-(9Z,12Z)-octadecadienoyl-sn-glycero-3-phosphate + CoA; 1-(9Z-octadecenoyl)-sn-glycero-3-phosphate + (5Z,8Z,11Z,14Z)-eicosatetraenoyl-CoA = 1-(9Z)-octadecenoyl-2-(5Z,8Z,11Z,14Z)-eicosatetraenoyl-sn-glycero-3-phosphate + CoA; 2 1-(9Z-octadecenoyl)-glycerol = 1,2-di-(9Z-octadecenoyl)-glycerol + glycerol; 1-(9Z-octadecenoyl)-glycerol + 1,2-di-(9Z-octadecenoyl)-glycerol = 1,2,3-tri-(9Z-octadecenoyl)-glycerol + glycerol; 1-(9Z-octadecenoyl)-glycerol + 1,3-di-(9Z-octadecenoyl)-glycerol = 1,2,3-tri-(9Z-octadecenoyl)-glycerol + glycerol; 1,2,3-tri-(9Z-octadecenoyl)-glycerol + H2O = 1,3-di-(9Z-octadecenoyl)-glycerol + (9Z)-octadecenoate + H(+); a 1,2-diacyl-sn-glycero-3-phosphocholine + H2O = a 1-acyl-sn-glycero-3-phosphocholine + a fatty acid + H(+)
- 1-acylglycerol-3-phosphate O-acyltransferase Pnpla3 (EC 2.3.1.51, 3.1.1.4, 3.1.1.3), 1 protein: a 1-acyl-sn-glycero-3-phosphate + an acyl-CoA = a 1,2-diacyl-sn-glycero-3-phosphate + CoA; a triacylglycerol + H2O = a diacylglycerol + a fatty acid + H(+); a 1-acylglycerol + a 1,3-diacylglycerol = a triacylglycerol + glycerol; a 1-acylglycerol + a 1,2-diacylglycerol = a triacylglycerol + glycerol; 2 a 1-acylglycerol = a 1,2-diacylglycerol + glycerol; 1-(9Z-octadecenoyl)-sn-glycero-3-phosphate + (9Z)-octadecenoyl-CoA = 1,2-di-(9Z-octadecenoyl)-sn-glycero-3-phosphate + CoA; 1-(9Z-octadecenoyl)-sn-glycero-3-phosphate + hexadecanoyl-CoA = 1-(9Z)-octadecenoyl-2-hexadecanoyl-sn-glycero-3-phosphate + CoA; 1-(9Z-octadecenoyl)-sn-glycero-3-phosphate + (9Z,12Z)-octadecadienoyl-CoA = 1-(9Z)-octadecenoyl-2-(9Z,12Z)-octadecadienoyl-sn-glycero-3-phosphate + CoA; 1-(9Z-octadecenoyl)-sn-glycero-3-phosphate + (5Z,8Z,11Z,14Z)-eicosatetraenoyl-CoA = 1-(9Z)-octadecenoyl-2-(5Z,8Z,11Z,14Z)-eicosatetraenoyl-sn-glycero-3-phosphate + CoA; 2 1-(9Z-octadecenoyl)-glycerol = 1,2-di-(9Z-octadecenoyl)-glycerol + glycerol; 1-(9Z-octadecenoyl)-glycerol + 1,2-di-(9Z-octadecenoyl)-glycerol = 1,2,3-tri-(9Z-octadecenoyl)-glycerol + glycerol; 1-(9Z-octadecenoyl)-glycerol + 1,3-di-(9Z-octadecenoyl)-glycerol = 1,2,3-tri-(9Z-octadecenoyl)-glycerol + glycerol; 1,2,3-tri-(9Z-octadecenoyl)-glycerol + H2O = 1,3-di-(9Z-octadecenoyl)-glycerol + (9Z)-octadecenoate + H(+); a 1,2-diacyl-sn-glycero-3-phosphocholine + H2O = a 1-acyl-sn-glycero-3-phosphocholine + a fatty acid + H(+)
